Curated chemical-gene interactions, Comparative Toxicogenomics Database
Organism: Mus musculus

The compound results in increased expression of protein:
- Epo (PMID 9735323)

Interactions in context:
- Zidovudine promotes the reaction [the compound results in increased expression of EPO protein] (PMID 9735323)

Compound: Staphylococcal Protein A (MeSH D013205)
